MNXR166673: 3-geranyl-3-[(Z)-2-isocyanoethenyl]-1H-indole cyclase (hapalindole H-forming)

Reaction: 3-geranyl-3-[(Z)-2-isocyanoethenyl]-1H-indole (MNXM1108577) = hapalindole H (MNXM746181)
Mass and charge balanced.
EC numbers: 5.5.1.31 (hapalindole H synthase)

The same reaction in each source database:
- KEGG R12004 (3-geranyl-3-[(Z)-2-isocyanoethenyl]-1H-indole cyclase (hapalindole H-forming)): 3-Geranyl-3-[(Z)-2-isocyanoethenyl]-1H-indole <=> Hapalindole H
- MetaCyc RXN-19281: 3-geranyl-3-[(Z)-2-isocyanoethenyl]-1H-indole => hapalindole H
- Rhea 30663: 3-geranyl-3-[(Z)-2-isocyanoethenyl]-1H-indole = hapalindole H
